MNXR155159: Ce2512Te

Reaction: (13Z)-docosenoate (MNXM11520) [side 1] = (13Z)-docosenoate (MNXM11520) [side 2]
Mass and charge balanced. Transport between compartments.
Compounds:
- (13Z)-docosenoate (MNXM11520; chebi:32393), C22H41O2, charge -1, SMILES CCCCCCCC/C=C\CCCCCCCCCCCC(=O)[O-]

The same reaction in each source database:
- BiGG CE2512te (Ce2512Te): 13Z)-13-docosenoic acid [extracellular] = 13Z)-13-docosenoic acid [cytosol]
- BiGG EX_doco13ac_e (Exchange of Docosenoic Acid (C22:1)): 13Z)-13-docosenoic acid [model boundary] = 13Z)-13-docosenoic acid [extracellular]
- VMH CE2512te: docosenoic acid (C22:1) [cytosol] => docosenoic acid (C22:1) [extracellular]
- VMH HMR_9766: docosenoic acid (C22:1) [lysosome] => docosenoic acid (C22:1) [cytosol]
